Pathway figure: Schematic summary
Paper: Activation of PPARγ Attenuates Age-Related Lacrimal Gland Dysfunction by Alleviating Endoplasmic Reticulum Stress-Mediated Ferroptosis. Han Zhao, et al. Invest Ophthalmol Vis Sci. 2026 May;67(5). PMC13206740, F9
Possible Homo sapiens genes, matched automatically to the figure's text: EIF2A, ATF4, CPT1A, ACOX1, GPX4, MICE
Possible Mus musculus genes, matched automatically to the figure's text: Eif2a, Atf4, Cpt1a, Acox1, Gpx4

Caption: Schematic summary. Aging triggers the activation of the PERK signaling pathway in lacrimal gland acinar cells, leading to endoplasmic reticulum stress (ERS), characterized by elevated BiP and CHOP expression. Sustained ERS subsequently promotes ferroptosis, evidenced by lipid peroxidation, iron accumulation, downregulation of GPX4 and SLC7A11, and characteristic mitochondrial ultrastructural abnormalities. Ferroptosis further contributes to cellular senescence and impaired lacrimal gland function. A reciprocal feed-forward loop between ERS and lipid accumulation amplifies the pathological cascade. Importantly, the PPARγ agonist Rosiglitazone (Rosi) protects against age-related damage by enhancing fatty acid oxidation (FAO) via upregulation of ACOX1 and CPT1A, thereby reducing lipid accumulation and alleviating both ERS and ferroptosis
